Organism: Azoarcus olearius

Member: Thymidylate synthase, gene thyA (azo3197), UniProt A1KAF7, EC 2.1.1.45
  dUMP + (6R)-5,10-methylene-5,6,7,8-tetrahydrofolate = 7,8-dihydrofolate + dTMP [RHEA:12104]
  Location: Cytoplasm
  Function: Catalyzes the reductive methylation of 2'-deoxyuridine-5'-monophosphate (dUMP) to 2'-deoxythymidine-5'-monophosphate (dTMP) while utilizing 5,10-methylenetetrahydrofolate (mTHF) as the methyl donor and reductant in the reaction, yielding dihydrofolate (DHF) as a by-product. This enzymatic reaction provides an intracellular de novo source of dTMP, an essential precursor for DNA biosynthesis.
  Evidence for the pathway: by sequence model

Pathway: dTTP biosynthesis (pyrimidine metabolism) in Azoarcus olearius.
